A KEGG ortholog group

## Reactions catalysed
* 6-Deoxocastasterone + Oxygen + [Reduced NADPH---hemoprotein reductase] <=> 6alpha-Hydroxycastasterone + H2O + [Oxidized NADPH---hemoprotein reductase] (R07450)
* 6alpha-Hydroxycastasterone + Oxygen + [Reduced NADPH---hemoprotein reductase] <=> Castasterone + 2 H2O + [Oxidized NADPH---hemoprotein reductase] (R07451)
* Castasterone + [Reduced NADPH---hemoprotein reductase] + Oxygen <=> Brassinolide + [Oxidized NADPH---hemoprotein reductase] + 2 H2O (R07471)

## Pathways
* Brassinosteroid biosynthesis (map00905)
* Metabolic pathways (map01100)
* Biosynthesis of secondary metabolites (map01110)

## Modules
* Castasterone biosynthesis, plants, campesterol => castasterone (M00371)

## Functional classification
* KEGG Orthology (KO) > Brite Hierarchies > Protein families: metabolism > Cytochrome P450
* Enzymes > 1. Oxidoreductases > 1.14  Acting on paired donors, with incorporation or reduction of molecular oxygen > 1.14.14  With reduced flavin or flavoprotein as one donor, and incorporation of one atom of oxygen into the other donor > 1.14.14.179  brassinosteroid 6-oxygenase
* Enzymes > 1. Oxidoreductases > 1.14  Acting on paired donors, with incorporation or reduction of molecular oxygen > 1.14.14  With reduced flavin or flavoprotein as one donor, and incorporation of one atom of oxygen into the other donor > 1.14.14.180  brassinolide synthase
* Cytochrome P450 > Cytochrome P450, plant type > CYP85 family

This ortholog is brassinosteroid 6-oxygenase / brassinolide synthase.
KEGG ortholog K25959
Symbol: CYP85A3
EC: 1.14.14.179, 1.14.14.180

## Cross-references
* RN: R07450 R07451 R07471

## References
* Nomura T et al. The last reaction producing brassinolide is catalyzed by cytochrome P-450s, CYP85A3 in tomato and CYP85A2 in Arabidopsis. J Biol Chem 280:17873-9 (2005) doi:10.1074/jbc.M414592200
